Regulon: rpoD regulon
Organism: Escherichia coli str. K-12 substr. MG1655
Source: Abasy Atlas (part 3 of 3)
Regulator gene: b3067, RNA polymerase sigma factor RpoD

- thrB (b0003), ThrB: strong evidence
- ptsI (b2416), PtsI: strong evidence
- ptsH (b2415), HPr: strong evidence
- ychF (b1203), ribosome-binding ATPase, inhibitor of catalase activity: strong evidence
- ychA (b1214), predicted transcriptional regulator: strong evidence
- ptsO (b3206), phosphorelay protein NPr: weak evidence
- ptsN (b3204), phosphotransferase system enzyme IIA, regulation of potassium transport: weak evidence
- lptA (b3200), LptA: strong evidence
- ychH (b1205), stress-induced protein: strong evidence
- ptsG (b1101), glucose PTS permease - PtsG subunit: strong evidence
- dppA (b3544), dipeptide ABC transporter - periplasmic binding protein: strong evidence
- dppB (b3543), dipeptide ABC transporter - putative membrane subunit: strong evidence
- dppC (b3542), dipeptide ABC transporter - putative membrane subunit: strong evidence
- dppD (b3541), dipeptide ABC transporter - putative ATP binding subunit: strong evidence
- dppF (b3540), dipeptide ABC transporter - putative ABC binding subunit: strong evidence
- uhpT (b3666), hexose-6-phosphate:phosphate antiporter: strong evidence
- nuoB (b2287), NADH:ubiquinone oxidoreductase, chain B: strong evidence
- nuoC (b2286), NADH:ubiquinone oxidoreductase, chain CD: strong evidence
- nuoA (b2288), NADH:ubiquinone oxidoreductase, membrane subunit A: strong evidence
- nuoF (b2284), NADH:ubiquinone oxidoreductase, chain F: strong evidence
- nuoG (b2283), NADH:ubiquinone oxidoreductase, chain G: strong evidence
- fhuC (b0151), iron (III) hydroxamate ABC transporter - ATP binding subunit: weak evidence
- nuoE (b2285), NADH:ubiquinone oxidoreductase, chain E: strong evidence
- nuoJ (b2280), NADH:ubiquinone oxidoreductase, membrane subunit J: strong evidence
- nuoK (b2279), NADH:ubiquinone oxidoreductase, membrane subunit K: strong evidence
- nuoH (b2282), NADH:ubiquinone oxidoreductase, membrane subunit H: strong evidence
- nuoI (b2281), NADH:ubiquinone oxidoreductase, chain I: strong evidence
- nuoN (b2276), NADH:ubiquinone oxidoreductase, membrane subunit N: strong evidence
- nuoL (b2278), NADH:ubiquinone oxidoreductase, membrane subunit L: strong evidence
- nuoM (b2277), NADH:ubiquinone oxidoreductase, membrane subunit M: strong evidence
- phnP (b4092), 5-phospho-α-D-ribosyl 1,2-cyclic phosphate phosphodiesterase: strong evidence
- proX (b2679), glycine betaine / proline ABC transporter - periplasmic binding protein: strong evidence
- proW (b2678), glycine betaine / proline ABC transporter - membrane subunit: strong evidence
- proV (b2677), glycine betaine / proline ABC transporter - ATP binding subunit: strong evidence
- proS (b0194), prolyl-tRNA synthetase: strong evidence
- proP (b4111), ProP: strong evidence
- phnF (b4102), PhnF predicted transcriptional regulator: strong evidence
- phnG (b4101), PhnG subunit of methylphosphonate degradation complex: strong evidence
- phnD (b4105), phosphonate ABC transporter - periplasmic binding protein: strong evidence
- phnE (b4104), pseudo: strong evidence
- phnC (b4106), phosphonate ABC transporter - ATP binding subunit: strong evidence
- phnN (b4094), ribose 1,5-bisphosphokinase: strong evidence
- phnO (b4093), aminoalkylphosphonate N-acetyltransferase: strong evidence
- phnL (b4096), PhnL subunit of methylphosphonate degradation complex: strong evidence
- phnM (b4095), RPnTP hydrolase: strong evidence
- phnJ (b4098), carbon-phosphorous lyase: strong evidence
- phnK (b4097), predicted carbon-phosphorous lyase subunit: strong evidence
- phnH (b4100), PhnH subunit of methylphosphonate degradation complex: strong evidence
- phnI (b4099), PhnI subunit of methylphosphonate degradation complex: strong evidence
- lipB (b0630), lipoyl(octanoyl) transferase: strong evidence
- bcsZ (b3531), endo-1,4-D-glucanase: weak evidence
- yhfA (b3356), conserved protein: strong evidence
- bcsB (b3532), cellulose synthase, periplasmic subunit: weak evidence
- bcsE (b3536), c-di-GMP-binding protein: strong evidence
- bcsF (b3537), predicted protein: strong evidence
- bcsG (b3538), predicted inner membrane protein: strong evidence
- cecR, DNA-binding transcriptional dual regulator CecR: weak evidence
- yehF, PF05406 family protein YehF: strong evidence
- acrF (b3266), AcrEF-TolC multidrug efflux system - permease subunit: weak evidence
- yobF (b1824), small protein involved in stress responses: strong evidence
- b2397, tRNA-Ala: weak evidence
- b2396, tRNA-Ala: weak evidence
- lldP (b3603), (R)-lactate / (S)-lactate / glycolate:H+ symporter LldP: strong evidence
- bioC (b0777), malonyl-[acp] methyltransferase: weak evidence
- lldR (b3604), LldR transcriptional repressor: strong evidence
- bioA (b0774), adenosylmethionine-8-amino-7-oxononanoate aminotransferase monomer: weak evidence
- bioF (b0776), 8-amino-7-oxononanoate synthase monomer: weak evidence
- lldD (b3605), L-lactate dehydrogenase: strong evidence
- pabA (b3360), PabA: strong evidence
- b3864, ncRNA: strong evidence
- mukB (b0924), cell division protein involved in chromosome partitioning: weak evidence
- intQ (b1579), Qin prophage; predicted defective integrase: weak evidence
- mukF (b0922), Ca2+-binding protein involved in chromosome partitioning: weak evidence
- mukE (b0923), protein involved in chromosome partitioning: weak evidence
- rlmE (b3179), 23S rRNA 2'-O-ribose U2552 methyltransferase: strong evidence
- glpB (b2242), anaerobic glycerol-3-phosphate dehydrogenase subunit B: weak evidence
- infC (b1718), protein chain initiation factor IF-3: strong evidence
- infB (b3168), protein chain initiation factor IF2: strong evidence
- infA (b0884), protein chain initiation factor IF-1: strong evidence
- ihfB (b0912), integration host factor (IHF), β subunit: strong evidence
- fdx (b2525), reduced ferredoxin: strong evidence
- azoR (b1412), NADH:quinone oxidoreductase, FMN-dependent: strong evidence
- exuR (b3094), ExuR DNA-binding transcriptional repressor: strong evidence
- lyx (b3580), L-xylulose kinase: strong evidence
- tufB (b3980), elongation factor Tu: weak evidence
- tufA (b3339), elongation factor Tu: strong evidence
- sxy (b0959), transcriptional coactivator for CRP: strong evidence
- ycgZ (b1164), predicted protein: strong evidence
- rmlA2 (b3789), glucose-1-phosphate thymidylyltransferase 2: weak evidence
- fldB (b2895), flavodoxin 2: strong evidence
- pyrH (b0171), UMP kinase: strong evidence
- pyrF (b1281), PyrF: strong evidence
- pyrD (b0945), dihydroorotate dehydrogenase, type 2: strong evidence
- pyrC (b1062), PyrC: strong evidence
- glpT (b2240), glycerol-3-phosphate:phosphate antiporter: weak evidence
- glpQ (b2239), GlpQ: weak evidence
- cstA (b0598), peptide transporter induced by carbon starvation: strong evidence
- glpX (b3925), fructose 1,6-bisphosphatase II: strong evidence
- b0744, tRNA-Val: weak evidence
- glpD (b3426), GlpD: strong evidence
- glpF (b3927), GlpF: strong evidence
- glpA (b2241), anaerobic glycerol-3-phosphate dehydrogenase subunit A: weak evidence
- glpC (b2243), anaerobic glycerol-3-phosphate dehydrogenase subunit C: weak evidence
- b0743, tRNA-Lys: weak evidence
- glpK (b3926), GlpK: strong evidence
- yciW (b1287), predicted oxidoreductase: weak evidence
- eda (b1850), Eda: strong evidence
- edd (b1851), phosphogluconate dehydratase: strong evidence
- yciX (b4523), predicted protein: strong evidence
- yciE (b1257), conserved protein: weak evidence
- yciC (b1255), predicted inner membrane protein: weak evidence
- yciB (b1254), predicted inner membrane protein: weak evidence
- thiB (b0068), thiamine ABC transporter periplasmic binding protein: weak evidence
- rseB (b2571): strong evidence
- rseC (b2570), SoxR and σE factor regulatory protein RseC: strong evidence
- rseA (b2572), anti-sigma factor: strong evidence
- mdtI (b1599), spermidine efflux transporter - MdtI subunit: strong evidence
- rseD, rpoE leader peptide: strong evidence
- yciH (b1282), translation initiation factor: strong evidence
- codB (b0336), cytosine transporter: strong evidence
- codA (b0337), cytosine/isoguanine deaminase: strong evidence
- katG (b3942), hydroperoxidase I: strong evidence
- acnA (b1276), aconitate hydratase 1: strong evidence
- nhaR (b0020), NhaR transcriptional activator: strong evidence
- yeiB (b2152), conserved inner membrane protein: weak evidence
- nhaA (b0019), NhaA: strong evidence
- nrdD (b4238), ribonucleoside-triphosphate reductase: strong evidence
- b4609, ncRNA: strong evidence
- b4608, ncRNA: strong evidence
- folE (b2153), GTP cyclohydrolase I monomer: weak evidence
- folA (b0048), dihydrofolate reductase: strong evidence
- ssnA (b2879), predicted chlorohydrolase/aminohydrolase: strong evidence
- folK (b0142), 6-hydroxymethyl-7,8-dihydropterin pyrophosphokinase: strong evidence
- rpoS (b2741), RNA polymerase, sigma S (sigma 38) factor: strong evidence
- rpoZ (b3649), RNA polymerase, ω subunit: strong evidence
- rpoA (b3295), RNA polymerase, α subunit: strong evidence
- rpoE (b2573), RNA polymerase, sigma 24 (sigma E) factor: strong evidence
- rpoD (b3067), RNA polymerase, sigma 70 (sigma D) factor: strong evidence
- rpoH (b3461), RNA polymerase, sigma 32 (sigma H) factor: strong evidence
- rpoN (b3202), RNA polymerase, sigma 54 (sigma N) factor: weak evidence
- rpsF (b4200), 30S ribosomal subunit protein S6: strong evidence
- rpsD (b3296), 30S ribosomal subunit protein S4: strong evidence
- rpsC (b3314), 30S ribosomal subunit protein S3: strong evidence
- rpsB (b0169), 30S ribosomal subunit protein S2: strong evidence
- rpsA (b0911), 30S ribosomal subunit protein S1: strong evidence
- fdnG (b1474), formate dehydrogenase N, α subunit: strong evidence
- rpsO (b3165), 30S ribosomal subunit protein S15: strong evidence
- fdnI (b1476), formate dehydrogenase N, γ subunit: strong evidence
- rpsM (b3298), 30S ribosomal subunit protein S13: strong evidence
- rpsK (b3297), 30S ribosomal subunit protein S11: strong evidence
- rpsJ (b3321), 30S ribosomal subunit protein S10: strong evidence
- apt (b0469), adenine phosphoribosyltransferase: strong evidence
- rpsU (b3065), 30S ribosomal subunit protein S21: strong evidence
- rpsS (b3316), 30S ribosomal subunit protein S19: strong evidence
- rpsR (b4202), 30S ribosomal subunit protein S18: strong evidence
- rpsQ (b3311), 30S ribosomal subunit protein S17: strong evidence
- rpsP (b2609), 30S ribosomal subunit protein S16: strong evidence
- deoA (b4382), DeoA: strong evidence
- deoB (b4383), phosphopentomutase: strong evidence
- deoC (b4381), deoxyribose-phosphate aldolase: strong evidence
- deoD (b4384), purine nucleoside phosphorylase: strong evidence
- cho (b1741), endonuclease of nucleotide excision repair: weak evidence
- fes (b0585), enterochelin esterase: strong evidence
- phoR (b0400), PhoR: weak evidence
- phoU (b3724), negative regulator of the pho regulon: strong evidence
- b2814, tRNA-Met: strong evidence
- b2815, tRNA-Met: strong evidence
- thiQ (b0066), thiamin ABC transporter - ATP binding subunit: weak evidence
- thiP (b0067), thiamin ABC transporter - membrane subunit: weak evidence
- phoA (b0383), PhoA: weak evidence
- phoB (b0399), PhoB transcriptional dual regulator: weak evidence
- phoE (b0241), PhoE: strong evidence
- thiL (b0417), thiamin monophosphate kinase: strong evidence
- phoH (b1020), ATP-binding protein: strong evidence
- prlF (b3129), PrlF antitoxin: strong evidence
- dinG (b0799), ATP-dependent helicase: weak evidence
- purB (b1131), adenylosuccinate lyase: strong evidence
- uraA (b2497), uracil:H+ symporter UraA: strong evidence
- yiaK (b3575), 2,3-diketo-L-gulonate reductase monomer: strong evidence
- yojI (b2211), fused predicted multidrug transport subunits of ABC superfamily: membrane component / ATP-binding component: weak evidence
- yiaM (b3577), 2,3-diketo-L-gulonate:Na+ symporter - membrane subunit: strong evidence
- yiaL (b3576), conserved protein: strong evidence
- yiaO (b3579), 2,3-diketo-L-gulonate:Na+ symporter - periplasmic binding protein: strong evidence
- yiaN (b3578), 2,3-diketo-L-gulonate:Na+ symporter - membrane subunit: strong evidence
- lamB (b4036), LamB: weak evidence
- narX (b1222), NarX: weak evidence
- narU (b1469), nitrate / nitrite transporter NarU: weak evidence
- narS, ncRNA: strong evidence
- narL (b1221), NarL: weak evidence
- narI (b1227), nitrate reductase A, γ subunit: strong evidence
- narH (b1225), nitrate reductase A, β subunit: strong evidence
- narK (b1223), nitrate:nitrite antiporter NarK: strong evidence
- narJ (b1226), molybdenum cofactor assembly chaperone subunit (δ subunit) of nitrate reductase 1: strong evidence
- narG (b1224), nitrate reductase A, α subunit: strong evidence
- rapZ (b3205), RNase adaptor protein: weak evidence
- gcd (b0124), quinoprotein glucose dehydrogenase: strong evidence
- gcl (b0507), glyoxylate carboligase: weak evidence
- higA (b3082), antitoxin of the HigB-HigA toxin-antitoxin system: strong evidence
- higB (b3083), translation-dependent mRNA interferase, toxin of the HigB-HigA toxin-antitoxin system: strong evidence
- paaX (b1399), PaaX: strong evidence
- paaY (b1400), 2-hydroxycyclohepta-1,4,6-triene-1-carboxyl-CoA thioesterase: strong evidence
- paaB (b1389), ring 1,2-phenylacetyl-CoA epoxidase subunit: strong evidence
- paaC (b1390), ring 1,2-phenylacetyl-CoA epoxidase, structural subunit: strong evidence
- paaA (b1388), ring 1,2-phenylacetyl-CoA epoxidase, monooxygenase subunit: strong evidence
- paaF (b1393), predicted 2,3-dehydroadipyl-CoA hydratase: strong evidence
- paaG (b1394), predicted ring 1,2-epoxyphenylacetyl-CoA isomerase (oxepin-CoA forming): strong evidence
- paaD (b1391), phenylacetate degradation protein: strong evidence
- paaE (b1392), ring 1,2-phenylacetyl-CoA epoxidase, reductase subunit: strong evidence
- paaJ (b1397), β-ketoadipyl-CoA thiolase: strong evidence
- paaK (b1398), phenylacetate-CoA ligase: strong evidence
- paaH (b1395), 3-hydroxyadipyl-CoA dehydrogenase (NAD+): strong evidence
- paaI (b1396), phenylacetyl-CoA thioesterase: strong evidence
- sdiA (b1916), SdiA DNA-binding transcriptional dual regulator: strong evidence
- yrbN (b4685), small protein: strong evidence
- yrbG (b3196), inner membrane protein YrbG: strong evidence
- kbl (b3617), Kbl: strong evidence
- dmsD (b1591), DMS reductase maturation protein: strong evidence
- dmsA (b0894), dimethyl sulfoxide reductase, chain A: strong evidence
- dmsB (b0895), dimethyl sulfoxide reductase, chain B: strong evidence
- dmsC (b0896), dimethyl sulfoxide reductase, chain C: strong evidence
- ruvC (b1863), Holliday junction nuclease; resolution of structures; repair: weak evidence
- tsf (b0170), protein chain elongation factor EF-Ts: strong evidence
- appX (b4592), small outer membrane protein: weak evidence
- mutL (b4170), MutL: strong evidence
- fhuF (b4367), hydroxamate siderophore iron reductase: strong evidence
- b0883, tRNA-Ser: strong evidence
- tsx (b0411), nucleoside channel; receptor of phage T6 and colicin K: strong evidence
- tsr (b4355), methyl-accepting chemotaxis protein Tsr: weak evidence
- hybF (b2991), protein involved with the maturation of hydrogenases 1 and 2: strong evidence
- nemR (b1649), NemR DNA-binding transcriptional repressor: strong evidence
- dam (b3387), DNA adenine methyltransferase: strong evidence
- modA (b0763), molybdate ABC transporter - periplasmic binding protein: strong evidence
- modB (b0764), molybdate ABC transporter - membrane subunit: strong evidence
- modC (b0765), molybdate ABC transporter - ATP binding subunit: strong evidence
- b4165, tRNA-Gly: weak evidence
- ydjM (b1728), predicted inner membrane protein regulated by LexA: weak evidence
- rapA (b0059), RNA polymerase-binding ATPase and RNAP recycling factor: strong evidence
- b4163, tRNA-Gly: weak evidence
- cusS (b0570), CusS sensory histidine kinase: strong evidence
- feoA (b3408), ferrous iron transport protein A: weak evidence
- nfo (b2159), endonuclease IV: strong evidence
- nadB (b2574), L-aspartate oxidase: weak evidence
- nadE (b1740), NadE: strong evidence
- cusA (b0575), copper / silver efflux system - membrane subunit: strong evidence
- cusC (b0572), copper / silver efflux system - outer membrane porin: strong evidence
- cusB (b0574), copper / silver  efflux system - membrane fusion protein: strong evidence
- cusF (b0573), copper / silver efflux system - periplasmic binding protein and metallochaperone: strong evidence
- yadS (b0157), conserved inner membrane protein: strong evidence
- yadV (b0140), probable pilin chaperone similar to PapD: strong evidence
- uxuB (b4323), D-mannonate oxidoreductase: strong evidence
- psiE (b4030), predicted phosphate starvation-inducible protein: strong evidence
- psiF (b0384), conserved protein: strong evidence
- waaF (b3620), ADP-heptose:LPS heptosyltransferase II: strong evidence
- rplY (b2185), 50S ribosomal subunit protein L25: weak evidence
- rplV (b3315), 50S ribosomal subunit protein L22: strong evidence
- rplW (b3318), 50S ribosomal subunit protein L23: strong evidence
- rplT (b1716), 50S ribosomal subunit protein L20: strong evidence
- rplU (b3186), 50S ribosomal subunit protein L21: strong evidence
- waaO (b3627), UDP-D-glucose:(glucosyl)LPS α-1,3-glucosyltransferase: strong evidence
- rplS (b2606), 50S ribosomal subunit protein L19: strong evidence
- rplP (b3313), 50S ribosomal subunit protein L16: strong evidence
- rplQ (b3294), 50S ribosomal subunit protein L17: strong evidence
- waaS (b3629), lipopolysaccharide core biosynthesis protein: strong evidence
- kdsA (b1215), 3-deoxy-D-manno-octulosonate 8-phosphate synthase: strong evidence
- kdsB (b0918), 3-deoxy-D-manno-octulosonate cytidylyltransferase: strong evidence
- kdsC (b3198), 3-deoxy-D-manno-octulosonate 8-phosphate phosphatase monomer: strong evidence
- kdsD (b3197), D-arabinose 5-phosphate isomerase: strong evidence
- waaU (b3623), lipopolysaccharide core biosynthesis; heptosyl transferase IV; probably hexose transferase: strong evidence
- rplI (b4203), 50S ribosomal subunit protein L9: strong evidence
- waaZ (b3624), protein involved in KdoIII attachment during lipopolysaccharide core biosynthesis: strong evidence
- rplD (b3319), 50S ribosomal subunit protein L4: strong evidence
- rplB (b3317), 50S ribosomal subunit protein L2: strong evidence
- rplC (b3320), 50S ribosomal subunit protein L3: strong evidence
- metQ (b0197), L-methionine / D-methionine ABC transporter - periplasmic binding protein: strong evidence
- rep (b3778): strong evidence
- metB (b3939), MetB: strong evidence
- metC (b3008), MetC: weak evidence
- metA (b4013), homoserine O-succinyltransferase: strong evidence
- metF (b3941), 5,10-methylenetetrahydrofolate reductase: strong evidence
- metG (b2114), methionyl-tRNA synthetase: strong evidence
- metJ (b3938), MetJ transcriptional repressor: strong evidence
- metK (b2942), methionine adenosyltransferase: strong evidence
- metH (b4019), cobalamin-dependent methionine synthase: strong evidence
- metI (b0198), L-methionine / D-methionine ABC transporter - membrane subunit: strong evidence
- metN (b0199), L-methionine / D-methionine ABC transporter - ATP binding subunit: strong evidence
- metL (b3940), MetL: strong evidence
- yhbE (b3184), conserved inner membrane protein: strong evidence
- caiT (b0040), L-carnitine:gamma-butyrobetaine antiporter: strong evidence
- caiF (b0034), CaiF: strong evidence
- caiE (b0035), predicted acyl transferase: strong evidence
- caiD (b0036), crotonobetainyl-CoA hydratase: strong evidence
- caiC (b0037), carnitine-CoA ligase: strong evidence
- caiB (b0038), CaiB monomer: strong evidence
- caiA (b0039), crotonobetainyl-CoA reductase: strong evidence
- b4616, ncRNA: strong evidence
- b4611, ncRNA: strong evidence
- tyrB (b4054), TyrB: strong evidence
- b3275, 23S ribosomal RNA: strong evidence
- nrfB (b4071), formate-dependent nitrite reductase - penta-heme cytochrome c: strong evidence
- pgk (b2926), phosphoglycerate kinase: strong evidence
- pgi (b4025), glucose-6-phosphate isomerase: strong evidence
- lapA (b1279), lipopolysaccharide assembly protein LapA: strong evidence
- lapB (b1280), lipopolysaccharide assembly protein LapB: strong evidence
- prmA (b3259), methyltransferase for 50S ribosomal subunit protein L11: strong evidence
- prmC (b1212), protein-(glutamine-N5) methyltransferase: strong evidence
- pflB (b0903), PflB: strong evidence
- b3069, tRNA-Ile: weak evidence
- bamC (b2477), Outer Membrane Protein Assembly Complex - BamC subunit: strong evidence
- ahpF (b0606), AhpF component: strong evidence
- ahpC (b0605), alkyl hydroperoxide reductase, AhpC component: strong evidence
- udp (b3831), Udp: strong evidence
- rsd (b3995), regulator of σ70 (σD), stationary phase protein: strong evidence
- ytiC, protein YtiC: strong evidence
- ytiD, protein YtiD: strong evidence
- nfsA (b0851), NADPH nitroreductase: strong evidence
- nfsB (b0578), NfsB monomer: strong evidence
- rdoA (b3859), serine/threonine protein kinase: strong evidence
- dnaA (b3702), chromosomal replication initiator protein DnaA; DNA-binding transcriptional dual regulator: strong evidence
- hflX (b4173), GTPase associated with the 50S subunit of the ribosome: strong evidence
- dnaG (b3066), DNA primase: strong evidence
- dnaN (b3701), DnaN: strong evidence
- sdhX, ncRNA: strong evidence
- sdhA (b0723), succinate:quinone oxidoreductase, FAD binding protein: strong evidence
- sdhC (b0721), succinate:quinone oxidoreductase, membrane protein SdhC: strong evidence
- sdhB (b0724), succinate:quinone oxidoreductase, iron-sulfur cluster binding protein: strong evidence
- sdhD (b0722), succinate:quinone oxidoreductase, membrane protein SdhC: strong evidence
- trpL (b1265), trp operon leader peptide: strong evidence
- trpB (b1261), tryptophan synthase, β subunit: strong evidence
- trpC (b1262), indole-3-glycerol phosphate synthase/phosphoribosylanthranilate isomerase: strong evidence
- trpA (b1260), tryptophan synthase, α subunit: strong evidence
- trpD (b1263), anthranilate synthase component II: strong evidence
- trpE (b1264), anthranilate synthase component I: strong evidence
- b2621: strong evidence
- trpR (b4393), TrpR: strong evidence
- trpS (b3384), tryptophanyl-tRNA synthetase: strong evidence
- yliM, protein YliM: strong evidence
- rfaG (b3631), lipopolysaccharide glucosyltransferase I: strong evidence
- rfaC (b3621), ADP-heptose:LPS heptosyltransferase 1: strong evidence
- pstS (b3728), phosphate ABC transporter - periplasmic binding protein: strong evidence
- evgA (b2369), EvgA transcriptional regulator: strong evidence
- torD (b0998), chaperone protein for trimethylamine-N-oxide oxidoreductase I: strong evidence
- btuE (b1710), thioredoxin/glutathione peroxidase: strong evidence
- btuD (b1709), vitamin B12 ABC transporter - ATP binding subunit: strong evidence
- btuF (b0158), vitamin B12 ABC transporter - periplasmic binding protein: strong evidence
- ydeP (b1501), acid resistance protein: strong evidence
- btuB (b3966), vitamin B12 / E colicin / bacteriophage BF23 outer membrane porin BtuB: strong evidence
- pstC (b3727), phosphate ABC transporter - membrane subunit: strong evidence
- moeB (b0826), molybdopterin-synthase adenylyltransferase: strong evidence
- pstA (b3726), phosphate ABC transporter - membrane subunit: strong evidence
- ydeO (b1499), YdeO DNA-binding transcriptional dual regulator: strong evidence
- ydeJ (b1537), conserved protein: weak evidence
- fliF (b1938), flagellar M-ring protein FliF; basal-body MS(membrane and supramembrane)-ring and collar protein: weak evidence
- uvrY (b1914), UvrY transcriptional regulator: strong evidence
- feaB (b1385), FeaB: strong evidence
- yfiB (b2605), predicted outer membrane lipoprotein: strong evidence
- nagE (b0679), NagE: strong evidence
- nagB (b0678), glucosamine-6-phosphate deaminase: strong evidence
- nagC (b0676), NagC DNA-binding transcriptional dual regulator: strong evidence
- nagA (b0677), N-acetylglucosamine-6-phosphate deacetylase: strong evidence
- feaR (b1384), FeaR DNA-binding transcriptional activator: strong evidence
- yfiR (b2603), predicted periplasmic protein involved in swarming motility: strong evidence
- uidR (b1618), UidR DNA-binding transcriptional repressor: weak evidence
- b4577, ncRNA: strong evidence
- b4370, tRNA-Leu: weak evidence
- dps (b0812), stationary phase nucleoid protein that sequesters iron and protects DNA from damage: strong evidence
- csrA (b2696), carbon storage regulator; pleiotropic regulatory protein for carbon source metabolism: strong evidence
- aroP (b0112), aromatic amino acid:H+ symporter AroP: strong evidence
- tyrR (b1323), TyrR DNA-binding transcriptional dual regulator: strong evidence
- yfgG (b2504), predicted protein: strong evidence
- flhB (b1880), flagellar biosynthesis protein FlhB: strong evidence
- flhC (b1891), FlhC: strong evidence
- tyrA (b2600), TyrA: strong evidence
- flhA (b1879), flagellar biosynthesis protein FlhA: strong evidence
- aroD (b1693), AroD: strong evidence
- aroF (b2601), AroF: strong evidence
- aroG (b0754), AroG: strong evidence
- aroH (b1704), AroH: strong evidence
- aroK (b3390), shikimate kinase I: strong evidence
- aroL (b0388), shikimate kinase II: strong evidence
- aroM (b0390), conserved protein: strong evidence
- b4597, ncRNA: strong evidence
- ydeM (b1497), predicted anaerobic sulfatase maturation enzyme: strong evidence
- ulaD (b4196), 3-keto-L-gulonate 6-phosphate decarboxylase: strong evidence
- ydeN (b1498), putative sulfatase: strong evidence
- ttdT (b3063), tartrate:succinate antiporter: weak evidence
- ttdA (b3061), L-tartrate dehydratase, α subunit: weak evidence
- ttdB (b3062), L-tartrate dehydratase, β subunit: weak evidence
- rpe (b3386), ribulose-5-phosphate 3-epimerase: strong evidence
- ulaC (b4195), L-ascorbate PTS permease: strong evidence
- b3971, 5S ribosomal RNA: strong evidence
- b4625, ncRNA: strong evidence
- b4624, ncRNA: strong evidence
- wzyE (b3793), predicted Wzy protein involved in ECA polysaccharide chain elongation: weak evidence
- agaC (b3139), galactosamine PTS permease (cryptic) - AgaC subunit: strong evidence
- agaB (b3138), galactosamine PTS permease (cryptic) - AgaB subunit: strong evidence
- agaA (b3135), predicted truncated N-acetylgalactosamine-6-phosphate deacetylase: strong evidence
- alsA (b4087), D-allose ABC transporter - ATP binding subunit: strong evidence
- agaD (b3140), galactosamine PTS permease (cryptic) - AgaD subunit: strong evidence
- sgrT (b4662), SgrT, regulator of PtsG activity: strong evidence
- agaI (b3141), predicted galactosamine-6-phosphate isomerase: strong evidence
- sgrR (b0069), SgrR DNA-binding transcriptional dual regulator: weak evidence
- agaS (b3136), putative tagatose-6-phosphate aldose/ketose isomerase: strong evidence
- agaR (b3131), AgaR DNA-binding transcriptional repressor: strong evidence
- agaW (b3134), N-acetyl-D-galactosamine PTS permease (cryptic) - AgaW subunit (pseudogene): strong evidence
- agaV (b3133), N-acetyl-D-galactosamine PTS permease (cryptic) - AgaV subunit: strong evidence
- rpmA (b3185), 50S ribosomal subunit protein L27: strong evidence
- rpmC (b3312), 50S ribosomal subunit protein L29: strong evidence
- lgt (b2828), phosphatidylglycerol-prolipoprotein diacylglyceryl transferase: strong evidence
- bdcA (b4249), c-di-GMP binding protein involved in biofilm dispersal: weak evidence
- rbn (b2268), Rbn: strong evidence
- fabD (b1092), malonyl-CoA-ACP transacylase: strong evidence
- fabG (b1093), 3-oxoacyl-[acyl-carrier-protein] reductase subunit: strong evidence
- fabF (b1095), FabF: strong evidence
- fabA (b0954), FabA: weak evidence
- fabB (b2323), FabB: strong evidence
- fabH (b1091), 3-oxoacyl-: strong evidence
- fkpB (b0028), peptidyl-prolyl cis-trans isomerase: strong evidence
- eptB (b3546), phosphoethanolamine transferase EptB: strong evidence
- b3123, ncRNA: weak evidence
- setA (b0070), sugar / lactose efflux transporter SetA: strong evidence
- tynA (b1386), TynA: weak evidence
- arsC (b3503), arsenate reductase: strong evidence
- b2816, tRNA-Met: strong evidence
- mtlR (b3601), MtlR DNA-binding transcriptional repressor: weak evidence
- alkB (b2212), AlkB repair system for alkylated DNA and RNA: strong evidence
- arsR (b3501), ArsR: strong evidence
- alkA (b2068), 3-methyl-adenine DNA glycosylase II, inducible: strong evidence
- mtlA (b3599), MtlA: weak evidence
- mtlD (b3600), mannitol-1-phosphate 5-dehydrogenase: weak evidence
- iscU (b2529), scaffold protein for iron-sulfur cluster assembly: strong evidence
- iscS (b2530), cysteine desulfurase monomer: strong evidence
- iscR (b2531), IscR DNA-binding transcriptional dual regulator: strong evidence
- iscX (b2524), regulator of iron-sulfur cluster assembly: strong evidence
- dusB (b3260), tRNA-dihydrouridine synthase B: strong evidence
- iscA (b2528), iron-sulfur cluster assembly protein: strong evidence
- mfd (b1114), transcription-repair coupling factor: strong evidence
- gutQ (b2708), D-arabinose 5-phosphate isomerase: strong evidence
- chpS (b4224), ChpS antitoxin of the ChpB-ChpS toxin-antitoxin system: strong evidence
- nirD (b3366), nitrite reductase, small subunit: strong evidence
- gutM (b2706), GutM DNA-binding transcriptional activator: strong evidence
- nirC (b3367), nitrite transporter NirC: strong evidence
- nirB (b3365), nitrite reductase, large subunit: strong evidence
- chpB (b4225), ChpB toxin of the ChpB-ChpS toxin-antitoxin system: strong evidence
- sufB (b1683), SufB component of SufBCD Fe-S cluster scaffold complex: strong evidence
- sufC (b1682), SufC component of SufBCD Fe-S cluster scaffold complex: strong evidence
- sufA (b1684), Fe-S cluster assembly, scaffold protein: strong evidence
- sufD (b1681), SufD component of SufBCD Fe-S cluster scaffold complex: strong evidence
- sufE (b1679), sulfur acceptor for SufS cysteine desulfurase: strong evidence
- gluQ (b0144), glutamyl-Q tRNAAsp synthetase: strong evidence
- sufS (b1680), L-cysteine desulfurase: strong evidence
- ada (b2213), Ada DNA-binding transcriptional dual regulator: strong evidence
- sutR, DNA-binding transcriptional dual regulator SutR: strong evidence
- ppdD (b0108), prepilin peptidase dependent protein: weak evidence
- cusR (b0571), CusR: strong evidence
- gspB (b3322), calcium-binding protein required for initiation of chromosome replication: strong evidence
- gspC (b3324), putative protein secretion protein for export: strong evidence
- gspA (b3323), general secretory pathway component, cryptic: strong evidence
- gspF (b3327), putative protein secretion protein for export: strong evidence
- gspG (b3328), putative protein secretion protein for export: strong evidence
- gspD (b3325), putative protein secretion protein for export: strong evidence
- gspE (b3326), putative protein secretion protein for export: strong evidence
- gspJ (b3331), putative protein secretion protein for export: strong evidence
- gspK (b3332), putative protein secretion protein for export: strong evidence
- gspH (b3329), putative protein secretion protein for export: strong evidence
- gspI (b3330), putative protein secretion protein for export: strong evidence
- gspO (b3335), leader peptidase, integral membrane protein: strong evidence
- gspL (b3333), putative protein secretion protein for export: strong evidence
- gspM (b3334), putative protein secretion protein: strong evidence
- b0668, tRNA-Gln: weak evidence
- rybA, RybA small RNA: strong evidence
- pfkA (b3916), 6-phosphofructokinase-1 monomer: strong evidence
- b0666, tRNA-Met: weak evidence
- b0665, tRNA-Gln: weak evidence
- b0664, tRNA-Gln: weak evidence
- b4368, tRNA-Leu: weak evidence
- b4369, tRNA-Leu: weak evidence
- cadC (b4133), CadC DNA-binding transcriptional activator: strong evidence
- murI (b3967), glutamate racemase: strong evidence
- murC (b0091), UDP-N-acetylmuramate-alanine ligase: strong evidence
- murD (b0088), UDP-N-acetylmuramoyl-L-alanine:D-glutamate ligase: strong evidence
- murE (b0085), UDP-N-acetylmuramoylalanyl-D-glutamate 2,6-diaminopimelate ligase: strong evidence
- murF (b0086), D-alanyl-D-alanine-adding enzyme: strong evidence
- murG (b0090), N-acetylglucosaminyl transferase: strong evidence
- murP (b2429), N-acetylmuramic acid PTS permease / anhydro-N-acetylmuramic acid permease: strong evidence
- murQ (b2428), N-acetylmuramic acid 6-phosphate etherase: strong evidence
- murR (b2427), MurR: strong evidence
- rarA (b0892), recombination factor: strong evidence
- bglJ (b4366), BglJ DNA-binding transcriptional regulator: strong evidence
- nohA (b1548), Qin prophage; predicted packaging protein: weak evidence
- bglX (b2132), β-D-glucoside glucohydrolase, periplasmic: weak evidence
- tomB (b0461), protein that modulates Hha toxicity: strong evidence
- ndh (b1109), NADH:ubiquinone oxidoreductase II: strong evidence
- appY (b0564), AppY DNA-binding transcriptional activator: strong evidence
- waaB (b3628), UDP-D-galactose:(glucosyl)lipopolysaccharide-1,6-D-galactosyltransferase: strong evidence
- waaA (b3633), KDO transferase: strong evidence
- mazE (b2783), MazE antitoxin of the MazF-MazE toxin-antitoxin system: strong evidence
- mazF (b2782), MazF toxin of the MazF-MazE toxin-antitoxin system that exhibits ribonuclease activity: strong evidence
- b4443, ncRNA: strong evidence
- appC (b0978), cytochrome bd-II terminal oxidase subunit I: weak evidence
- appB (b0979), cytochrome bd-II terminal oxidase subunit II: weak evidence
- appA (b0980), AppA: weak evidence
- hflD (b1132), lysogenization regulator: strong evidence
- mraZ (b0081), MraZ DNA-binding transcriptional repressor: strong evidence
- hflC (b4175), regulator of FtsH protease: strong evidence
- mraY (b0087), phospho-N-acetylmuramoyl-pentapeptide transferase: strong evidence
- hflK (b4174), regulator of FtsH protease: strong evidence
- waaJ (b3626), UDP-glucose:(glucosyl)LPS α-1,2-glucosyltransferase: strong evidence
- nudB (b1865), dihydroneopterin triphosphate pyrophosphohydrolase: weak evidence
- waaH (b3615), UDP-glucuronate:LPS(HepIII) glycosyltransferase: weak evidence
- yffB (b2471), conserved protein: strong evidence
- fliZ (b1921), FliZ DNA-binding transcriptional regulator: strong evidence
- fliT (b1926), flagellar biosynthesis protein FliT: strong evidence
- fliQ (b1949), flagellar biosynthesis protein FliQ: strong evidence
- fliP (b1948), flagellar biosynthesis protein FliP: strong evidence
- fliS (b1925), flagellar biosynthesis protein FliS: strong evidence
- fliR (b1950), flagellar biosynthesis protein FliR: strong evidence
- fliM (b1945), flagellar motor switch protein FliM: strong evidence
- fliL (b1944), flagellar biosynthesis: strong evidence
- fliO (b1947), flagellar biosynthesis protein FliO: strong evidence
- fliN (b1946), flagellar motor switch protein FliN: strong evidence
- fliI (b1941), flagellum-specific ATP synthase FliI: weak evidence
- fliH (b1940), flagellar biosynthesis protein FliH: weak evidence
- fliK (b1943), flagellar hook-length control protein FliK: weak evidence
- yhdT (b3257), conserved inner membrane protein: strong evidence
- fliE (b1937), flagellar basal-body protein FliE: strong evidence
- fliD (b1924), flagellar cap protein FliD; filament capping protein; enables filament assembly: strong evidence
- fliG (b1939), flagellar motor switch protein FliG: weak evidence
- waaL (b3622), O-antigen ligase: strong evidence
- fliA (b1922), RNA polymerase, sigma 28 (sigma F) factor: strong evidence
- yaiA (b0389), predicted protein: strong evidence
- waaQ (b3632), lipopolysaccharide core heptosyl transferase III: strong evidence
- ftnA (b1905), ferritin iron storage protein: strong evidence
- ftnB (b1902), predicted ferritin-like protein: strong evidence
- waaP (b3630), lipopolysaccharide core heptose (I) kinase: strong evidence
- waaY (b3625), lipopolysaccharide core heptose (II) kinase: strong evidence
- cmoM, tRNA cmo(5)U34 methyltransferase: weak evidence
- mglA (b2149), galactose ABC transporter - ATP binding subunit: weak evidence
- mglB (b2150), galactose ABC transporter - periplasmic binding protein: weak evidence
- mglC (b2148), galactose ABC transporter - membrane subunit: weak evidence
- hpt (b0125), hypoxanthine-guanine phosphoribosyltransferase: strong evidence
- ppsA (b1702), phosphoenolpyruvate synthetase: strong evidence
- hpf (b3203), hibernation promoting factor: weak evidence
- yeaE (b1781), methylglyoxal reductase: weak evidence
- gapA (b1779), glyceraldehyde 3-phosphate dehydrogenase-A monomer: strong evidence
- nrdB (b2235), ribonucleoside diphosphate reductase 1, β subunit, ferritin-like: strong evidence
- b4447, ncRNA: strong evidence
- pdxJ (b2564), PdxJ: strong evidence
- wzxE (b3792), lipid III flippase: weak evidence
- hns (b1237), H-NS DNA-binding transcriptional dual regulator: strong evidence
- bcp (b2480), thiol peroxidase: strong evidence
